A KEGG ortholog group

[Pathways]
- TNF signaling pathway (map04668)

The ortholog described above: interferon gamma inducible protein 47
KEGG ortholog K17072
Symbol: IFI47

[Genes in model organisms]
- Mus musculus (house mouse): Ifi47
- Rattus norvegicus (rat): Ifi47
